2,4,5-trichlorophenol
Bos taurus, Comparative Toxicogenomics Database, MeSH C009534

2,4,5-trichlorophenol binds to protein:
- ALB (PMID 12049848)
